# NCOA1-RXRA-VDR complex

Organism: Homo sapiens
Source: CORUM
Cell line: HeLa cells
Purification: two hybrid; luminiscence technology
Reference: PMID 12893883

Liganded VDR allosterically modifies RXR from an unliganded- to a liganded-receptor conformation, in the absence of RXR ligand. As a result of the proposed allosteric modification of RXR by liganded VDR, the heterodimerized RXR shows the “phantom ligand effect” and thus acquires the capability to recruit coactivators such as steroid receptor coactivator 1 (NCOA1; SRC) (PMID: 12893883). Purification of the complex has been performed by tri-hybrid experiments.

Subunits (3):
- NCOA1 (nuclear receptor coactivator 1): Nuclear receptor coactivator 1
- RXRA (retinoid X receptor alpha): Retinoic acid receptor RXR-alpha
- VDR (vitamin D receptor): Vitamin D3 receptor

Synonyms: RXRA-SRC-VDR complex; NR2B1-SRC1- NR1I1 complex
Functions: nucleus; cellular response to hormone stimulus; positive regulation of DNA-templated transcription; cellular response to vitamin D
Drugs: Using luciferase activity assays in HeLa cells, it was shown that calcitriol (vitamin D3) and colecalciferol (vitamin D3) increase the activity of the NCOA1-RXRA-VDR complex (PMID: 12893883).
